Possible Homo sapiens genes, matched automatically to the figure's text: NEUROG1

Caption: Proposed role of glutaminolysis in nitrogen anabolism in proliferating cells. (A) Central roles of interconversion between α-KG and Glu in nitrogen metabolism. The interconversion between α-KG and Glu in cytoplasmic provides a mechanism to collect amino groups from excessive amino acids and redistribute them to produce amino acids on demand. An adequate pool of cytoplasmic α-KG and Glu is essential for this function. In proliferating cells, Glu is actively consumed for biosynthesis. Because the uptake of Glu is limited by the capacity of cell surface transporters, the loss of cytoplamic gluatamate is mainly replenished by glutaminolysis. Excessive amino acids may replenish the Glu pool, contingent on the transaminase acitivity. Excessive α-KG inhibits transamination from Glu to other α-KAs, impairing the biosynthesis of amino acids in demand. (B) Glutaminolysis and Gln-Glu/Asp exchange model. When Gln is available, Gln enters mitochondria and is hydrolyzed to Glu. In addition to being consumed by the Krebs cycle, mitochondrial Glu can exported outside to maintain the homeostasis of the cytoplasmic Glu-α-KG pool or used to generate Asp for export. (C) Recycling of ammonia for nitrogen anabolism by specific cell types. When Gln is scarce, some types of cells may use ammonia (in media or from catabolism of amino acids such as Asn) to synthesize Glu. This pathway depends on the GLUD activity. α-KA, α-keto acids; α-AA, α-amino acids.
Paper: Nitrogen anabolism underlies the importance of glutaminolysis in proliferating cells. Meng Meng, et al. Cell Cycle. 2010 Oct 1;9(19):3921-3932. PMC3047752, F9
Pathway figure: Proposed role of glutaminolysis in nitrogen anabolism in proliferating cells
